kdm6a (ZFIN:ZDB-GENE-081105-56)
GO-CAM causal activity model. Organism: Danio rerio.

Annotated activities:
- kdm6a acts causally upstream of or within embryonic cranial skeleton morphogenesis [mutant phenotype: PMID 30018450]
- kdm6a acts causally upstream of or within primordial germ cell migration [mutant phenotype: PMID 23365460]
- kdm6a acts causally upstream of or within face development [mutant phenotype: PMID 23354975]
- kdm6a acts causally upstream of or within brain development [mutant phenotype: PMID 25972376]
- kdm6a acts causally upstream of or within convergent extension involved in gastrulation [mutant phenotype: PMID 30018450]
- kdm6a acts causally upstream of or within convergent extension [mutant phenotype: PMID 26280580]
- kdm6a acts causally upstream of or within embryonic viscerocranium morphogenesis [mutant phenotype: PMID 25972376]